Text mining of the figure suggests these Homo sapiens genes: DACT2, DACT3, DKK2, LEF1, TCF4, SFRP1, CCND1, DKK4, DKK1, CD44, MYC

Caption: Influence diagram of contains partial prior biological knowledge and epigenetic information in the form of methylation and histone modification. In this model, the state of Sample is distinguished from state of TRCMPLX that constitutes the Wnt pathway
Paper: A pedagogical walkthrough of computational modeling and simulation of Wnt signaling pathway using static causal models in MATLAB. Shriprakash Sinha. EURASIP J Bioinform Syst Biol. 2017 Dec;2017:1. PMC4977324, F2
Pathway figure: Influence diagram of  contains partial prior biological knowledge and epigenetic information in the form of methylation and histone modification
